Caption: PTHrP increases cell surface levels of integrin α6β4, which signals synergistically with growth factor receptors to activate the PI3-K/Akt pathway. This results in phosphorylation, and therefore inactivation of GSK-3. Since GSK-3 is known to phosphorylate c-myc, thereby targeting it to the ubiquitin-proteasome pathway, inactivation of GSK-3 results in increased c-myc levels and therefore decreased apoptosis. The PI3-K/Akt pathway also regulates the Bcl-2 family of proteins, resulting in decreased apoptosis. Thus, the net effect of intracrine PTHrP signaling in C4-2 cells is increased cell survival.
Paper: Parathyroid Hormone-related Protein Regulates Cell Survival Pathways via Integrin α6β4-mediated Activation of PI3-K/Akt Signaling. Vandanajay Bhatia, et al. Mol Cancer Res. ;7(7):1119-1131. PMC2755566, F8
Pathway figure: Parathyroid Hormone-related Protein Regulates Cell Survival Pathways via Integrin A6B4-mediated Activation of PI3-K/Akt Signaling
